Organism: Homo sapiens

Steps (the source gives no order; links and order are inferred where one step's product is used by another):

Step 1: Complex assembly
FSH (FSHB) [extracellular region] + FSHR/G-alpha-S/G-beta/G-gamma/GDP => FSH/FSHR/G-beta/G-gamma + G-alpha-s/GTP
Where:
  FSHR/G-alpha-S/G-beta/G-gamma/GDP = complex of G-alpha-S (GNAS), G-gamma (GNGT1), FSHR, G-beta (GNB1), guanosine diphosphate
  FSH/FSHR/G-beta/G-gamma = complex of G-gamma (GNGT1), FSHR, FSH (FSHB), G-beta (GNB1)
  G-alpha-s/GTP = complex of G-alpha-S (GNAS), gtp
Leads to: step 2

Step 2
3',5'-cyclic amp synthetase (ADCY1) => 3',5'-cyclic amp synthetase (ADCY1) {active}
Catalysed by: G-alpha-s/GTP
Leads to: step 3

Step 3
atp => cyclic amp
Catalysed by: 3',5'-cyclic amp synthetase (ADCY1) {active}
Leads to: step 4

Step 4: Complex assembly
Kif17b + CREM + ACT (FHL5) => CREM/ACT/Kif17b [cytoplasm]
Catalysed by: cyclic amp
Where:
  CREM/ACT/Kif17b = complex of ACT (FHL5), Kif17b, CREM
Leads to: step 5

Step 5: Transport
CREM/ACT/Kif17b [cytoplasm] => CREM/ACT/Kif17b [nucleus]
Leads to: step 6, spermatogenesis

Step 6: Transport
CREM/ACT/Kif17b [nucleus] => CREM/ACT/Kif17b [cytoplasm]
Catalysed by: CRM1 (XPO1) [nucleus]
Leads to: step 5

Genes (10): ADCY1, CREM, FHL5, FSHB, FSHR, GNAS, GNB1, GNGT1, KIF17, XPO1

Pathway: regulation of spermatogenesis by crem
BioCarta (as imported by the Pathway Interaction Database) crempathway

Outcomes:
- spermatogenesis: activators (+): CREM/ACT/Kif17b